Sertaconazole
KEGG drug group DG00370

Class:
* Antifungal
* DG01883  Imidazole antifungal

Members:
* D06883  Sertaconazole (INN)
* D08510  Sertaconazole nitrate  <US>

Comment:
* ATC code: D01AC14 G01AF19
